Regulon: Phr regulon
Species: Methanoculleus marisnigri JR1
Database: RegPrecise 3
Biological process: Heat shock response
Regulator family: ArsR
Regulator locus tag: Memar_1567
Regulog: Phr - Methanomicrobiales
Regulator type: Transcription factor
Regulation mode: repressor
Size: 3 genes in 2 operons
Method: comparative genomics reconstruction; positions are relative to the first gene's start codon

Regulated operons:
Operon hsp20-1
  Site: GACACTACCTTAAGGTTAGCCTC at -71 (score 5)
  hsp20-1 (Memar_1986): Small heat shock protein 20
Operon phr-hsp20-2
  Site: ATCACTAACATTTAGTAAATATG at -20 (score 5.5)
  phr (Memar_1567): Heat shock response regulator Phr, ArsR family
  hsp20-2 (Memar_1566): Small heat shock protein 20
